TPP regulon
Geobacter sp. M21, RegPrecise 3

Biological process: Thiamine biosynthesis
Effector: Thiamine pyrophosphate
Regulator family: RF00059
Regulog: TPP - Desulfuromonadales
Regulator type: RNA regulatory element
Size: 1 genes in 1 operons
Method: comparative genomics reconstruction; positions are relative to the first gene's start codon

Regulated operons:
Operon thiED
  Element: AAGCCAGCTAGGGGA... at -381 (score 80.2)
  thiED (GM21_3528): Thiamin-phosphate pyrophosphorylase (EC 2.5.1.3) / Phosphomethylpyrimidine kinase (EC 2.7.4.7)
